Methicillin (cpd04426) in ModelSEED biochemistry

formula C17H19N2O6S, charge -1, mass 379.0; SMILES COc1cccc(OC)c1C(=O)N[C@@H]1C(=O)N2[C@@H]1SC(C)(C)[C@@H]2C(=O)[O-]; InChIKey RJQXTJLFIWVMTO-TYNCELHUSA-M

Synonyms: Dimocillin; Metacillin; Methicillinum; Methycillin

KEGG C07177; MetaCyc CPD-9220

Formed in:
- H2O [inside] + ATP [inside] + Methicillin [inside] => ADP [inside] + Phosphate [inside] + H+ [inside] + Methicillin [outside] (rxn18858, EC 3.6.3.44)